MNXR158543: Carnitine O-Palmitoyltransferase

Reaction: (9E)-myristelaidoyl-CoA(4-) + (R)-carnitine = CoA + O-tetradecanoyl-(R)-carnitine
Not balanced or not checked.
Compounds:
- (9E)-myristelaidoyl-CoA(4-) (MNXM1103804; chebi:234365), C35H56N7O17P3S, charge -4, SMILES CCCC/C=C/CCCCCCCC(=O)SCCNC(=O)CCNC(=O)[C@H](O)C(C)(C)COP(=O)([O-])OP(=O)([O-])OC[C@H]1O[C@@H](N2C=NC3=C2N=CN=C3N)[C@H](O)[C@@H]1OP(=O)([O-])[O-]
- (R)-carnitine (MNXM1105737; chebi:16347), C7H15NO3, charge 0, SMILES C[N+](C)(C)C[C@H](O)CC(=O)[O-]
- CoA (MNXM727276; chebi:57287), C21H32N7O16P3S, charge -4, SMILES CC(C)(COP(=O)([O-])OP(=O)([O-])OC[C@H]1O[C@@H](N2C=NC3=C2N=CN=C3N)[C@H](O)[C@@H]1OP(=O)([O-])[O-])[C@@H](O)C(=O)NCCC(=O)NCCS
- O-tetradecanoyl-(R)-carnitine (MNXM83844; chebi:84634), C21H41NO4, charge 0, SMILES CCCCCCCCCCCCCC(=O)O[C@H](CC(=O)[O-])C[N+](C)(C)C

The same reaction in each source database:
- BiGG HMR_2611 (Carnitine O-Palmitoyltransferase): Coenzyme A + Tetradecanoyl carnitine = L-Carnitine + 2 H+ + 9E-Tetradecenoyl Coenzyme A
- BiGG HMR_2613 (Carnitine O-Acetyltransferase): Coenzyme A + Tetradecanoyl carnitine = L-Carnitine + 2 H+ + 9E-Tetradecenoyl Coenzyme A
